Relations of Homo sapiens RGPD4 in PhosphoSitePlus, through Pathway Commons

RGPD4 has its phosphorylation controlled by CDK1 [PMID 18234856, 18452278, 18669648, 19276368, 19690332, 20562096 and 6 more].